Operon: azoR
Organism: Escherichia coli K-12 MG1655
Source: RegulonDB 14.5
Location: 1482255-1482860, reverse strand
Promoter sequences: the transcription start is the capital letter

Genes in order:
1. azoR (b1412): FMN dependent NADH:quinone oxidoreductase

Transcription units:
- azoR, from promoter azoRp (sigma70), start -44 from azoR, sequence gaacataggcttcgatttattgcgctatctctgtggcaggattgtgaataaagtgtcaacAagcaacggggcatcgcccat. Weak evidence, PMID 29468195.
